SLC6A3: innate immunity interactions
Curated in InnateDB. Organism: Homo sapiens.

SNTA1 physically interacts with SLC6A3 (physical interaction). peptide array, PMID 15123239; unspecified method, PMID 15123239